chlorinated phenols degradation

Organisms with evidence: Cupriavidus pinatubonensis JMP134, Cutaneotrichosporon cutaneum
Source: MetaCyc
The source copy stores no step order; order and directions below are inferred from shared metabolites.

Identifier: PWY-6197
Pathway class: Chloroaromatic Compound Degradation
Expected taxonomic range: Fungi; Bacteria

Reactions in order:
1. 4-chlorophenol + oxygen + NADPH + H+ => 4-chlorocatechol + H2O + NADP+ (EC 1.14.13.7; RXN-10125)
   enzyme: 4-chlorophenol monooxygenase [Ralstonia eutropha], encoded by tfdBII (Q46M62)
   enzyme: 4-chloro-phenol 6-monooxygenase [Ralstonia eutropha], encoded by tfdBI (Reut_D6462)
   enzyme: 4-chlorophenol 2-monooxygenase [Trichosporon cutaneum], encoded by GI:170525 (P15245)
2. 3-chlorophenol + oxygen + NADPH + H+ => 3-chlorocatechol + H2O + NADP+ (EC 1.14.13.7; RXN-10128)
   enzyme: 3-chlorophenol 2-monooxygenase [Trichosporon cutaneum], encoded by GI:170525 (P15245)
3. 3-chlorophenol + oxygen + NADPH + H+ => 4-chlorocatechol + H2O + NADP+ (EC 1.14.13.7; RXN-10129)
   enzyme: 3-chlorophenol 6-monooxygenase [Trichosporon cutaneum], encoded by GI:170525 (P15245)
4. 2-chlorophenol + oxygen + NADPH + H+ => 3-chlorocatechol + H2O + NADP+ (EC 1.14.13.7; RXN-10127)
   enzyme: 2-chloropheno 6-monooxygenase [Trichosporon cutaneum], encoded by GI:170525 (P15245)

Genes (3): tfdBII, tfdBI, GI:170525
